# GDF5 (growth differentiation factor 5)

Organism: Homo sapiens
Source: CollecTRI2
Regulator class: other regulator or complex
Content: signed links from curated resources and from text mining of abstracts (ExTRI2); counts in brackets are statements of an increase or a decrease

Activated targets (2):
- ID3 (inhibitor of DNA binding 3): SIGNOR (2 up, 0 down); PMID 16716349
- ID1 (inhibitor of DNA binding 1): SIGNOR (2 up, 0 down); PMID 16716349
